Caption: Metabolic changes induced by hypoxia. Enhanced expression of the icl gene caused the conversion of isocitrate to glyoxylate and succinate. The glcB and gcvB genes are involved in the conversion of glyoxylate to malate and glyoxylate to glycine, respectively. The electrons generated in this pathway may lead to nitrate reduction, which is also associated with increased dosR expression. Increased dosR expression also affects the expression of other genes such as narK2 and narX.
Paper: An Overview of Genetic Information of Latent Mycobacterium tuberculosis. Faezeh Hamidieh, et al. Tuberc Respir Dis (Seoul). 2021 Jan;84(1):1-12. PMC7801807, F1
Pathway figure: Metabolic changes induced by hypoxia
